Organism: Campylobacter jejuni subsp. jejuni serotype O:2 (strain ATCC 700819 / NCTC 11168)

Sub-pathway: CoA from (R)-pantothenate
Step 1 of 5: Type III pantothenate kinase, gene coaX (Cj0394c), UniProt Q0PBB6, EC 2.7.1.33
  (R)-pantothenate + ATP = (R)-4'-phosphopantothenate + ADP + H(+) [RHEA:16373]
  Cofactors: NH4(+), K(+)
  Location: Cytoplasm
  Function: Catalyzes the phosphorylation of pantothenate (Pan), the first step in CoA biosynthesis.
  Evidence for the pathway: by sequence model
Step 4 of 5: Phosphopantetheine adenylyltransferase, gene coaD (Cj0767c), UniProt Q9PPF2, EC 2.7.7.3
  (R)-4'-phosphopantetheine + ATP + H(+) = 3'-dephospho-CoA + diphosphate [RHEA:19801]
  Cofactors: Mg(2+)
  Location: Cytoplasm
  Evidence for the pathway: by sequence model
Step 5 of 5: Dephospho-CoA kinase, gene coaE (Cj1530), UniProt Q9PMD9, EC 2.7.1.24
  3'-dephospho-CoA + ATP = ADP + CoA + H(+) [RHEA:18245]
  Location: Cytoplasm
  Evidence for the pathway: by sequence model

Pathway: coenzyme A biosynthesis (cofactor biosynthesis) in Campylobacter jejuni subsp. jejuni serotype O:2 (strain ATCC 700819 / NCTC 11168).
